Ortholog: spermidine export protein MdtJ
KEGG ortholog K11743
Symbol: mdtJ

Functional classification
  KEGG Orthology (KO) > Brite Hierarchies > Protein families: signaling and cellular processes > Transporters
  Transporters > Other transporters > Electrochemical potential-driven transporters

Genes in model organisms
  Escherichia coli K-12 MG1655: mdtJ
  Pseudomonas aeruginosa PAO1: PA1541

Cross-references
  COG: COG2076
  TC: 2.A.7.1.9

References
  Higashi K et al. Identification of a spermidine excretion protein complex (MdtJI) in Escherichia coli. J Bacteriol 190:872-8 (2008) PMID:18039771
